# TAP42 and phosphatase SIT4 

Organism: Saccharomyces cerevisiae S288C

## Subunits
Type 2A phosphatase-associated protein 42 (TAP24, UniProt Q04372). Involved in negative regulation of the TOR signaling pathway in response to type of available nitrogen source. Inhibitor of PP2A phosphatase SIT4, which results in inhibition of nuclear export of MSN2, due to lack of dephosphorylation by SIT4. Also required for rapamycin induced activation of expression of many nitrogen discrimination pathway (NDP) genes. In complex with PPH21, required for organization of the actin cytoskeletom during the cell cycle via a Rho GTPase-dependent mechanism.
Serine/threonine-protein phosphatase PP1-1 (SIT4, UniProt P20604), EC 3.1.3.16. Involved in the dephosphorylation of the large subunit of RNA polymerase II. Is required in late G1 for normal G1 cyclin expression, bud initiation and expression of certain genes that are periodically expressed during late G1. Associates with the SAP proteins in a cell cycle-dependent manner.

## Reactions it takes part in
TAP42 and phosphatase SIT4  => Type 2A phosphatase-associated protein 42 + Serine/threonine-protein phosphatase PP1-1